sulfide oxidation IV (mitochondria) (MetaCyc pathway; reactions matched in BKMS-react)

- eukaryotic sulfide quinone oxidoreductase (EC 1.8.5.8) [Homo sapiens SQOR; Mus musculus Sqor]: hydrogen sulfide + glutathione + electron-transfer quinone = S-sulfanylglutathione + electron-transfer quinol
   note: natural substrates
   ids: MetaCyc RXN-19036
- no enzyme assigned; persulfide dioxygenase (EC 1.13.11.18) [Homo sapiens ETHE1; Mus musculus Ethe1; Arabidopsis thaliana GLY3]: S-sulfanylglutathione + O2 = S-sulfinatoglutathione + H+
   note: natural substrates
   ids: MetaCyc FESGSHTHIO-RXN; BRENDA BR49514
- thiosulfate sulfurtransferase (EC 2.8.1.1) [Homo sapiens TST; Mus musculus Tst; Saccharomyces cerevisiae S288C RDL2; Escherichia coli K-12 glpE, pspE, ygaP, ynjE; Arabidopsis thaliana STR16, STR18, STR1, STR2]: S-sulfanylglutathione + sulfite + H+ = glutathione + thiosulfate
   note: natural substrates
   ids: MetaCyc RXN-19040
-  (EC SPONTANEOUS); persulfide dioxygenase (EC 1.13.11.18) [Homo sapiens ETHE1; Mus musculus Ethe1; Arabidopsis thaliana GLY3]: S-sulfinatoglutathione + H2O = glutathione + sulfite + H+
   note: natural substrates
   ids: MetaCyc RXN-16574; BRENDA BR49515
- sulfite oxidase (EC 1.8.3.1) [Homo sapiens SUOX; Mus musculus Suox; Arabidopsis thaliana SOX]: sulfite + O2 + H2O = sulfate + H2O2
   note: natural substrates
   ids: KEGG R00533; MetaCyc SULFITE-OXIDASE-RXN; BRENDA BR36932
Gene names in square brackets are Swiss-Prot proteins with that EC number.